Category: cilium
Organism: Homo sapiens
Source: Ramilowski location, location

Members (94):
- ADAM15, ADCY5, ADCY6, AKAP4, ANKMY2, ANXA1, ARL3, BBIP1, BBS10, BBS12, CABS1, CABYR, CATSPER1, CATSPER2, CATSPER3, CATSPER4, CATSPERD, CCDC40, CCSAP, CDK20, CEP20, CEP290, CEP41, CLUAP1, DAW1, DNAAF1, DNAAF11, DNAAF19, DRC7, ENKUR, EVC, EVC2, FAM161A, FSCB, GLI3, IFT122, IFT172, IFT46, IFT56, IFT70A, IFT70B, INVS, KIF19, KIF27, KIF3A, KIF7, MACIR, MAK, MYOC, NEK8
- NPHP1, NPHP3, OCRL, ODAD1, ODF2, PCARE, PDC, PDE4C, PDZD7, PKD1, PKD2, PKHD1, PPEF2, PROM1, RAB10, RAB8A, RP1, RP1L1, RP2, RPGRIP1, SEPTIN12, SLC25A31, SLC9C1, SNTN, SORD, SPAG6, SPEF1, STARD10, TBC1D32, TEKT2, TEKT4, TMEM138, TMEM237, TSSK1B, TTBK2, TTLL3, TTLL4, TTLL5, TTLL6, TTLL7, TTLL8, TULP3, UNC119B, WDR19